# 5,8-dihydroxy-2-naphthoate synthase
EC 4.1.99.29
Class: Lyases > Carbon-carbon lyases > Other carbon-carbon lyases
Systematic name: cyclic dehypoxanthine futalosine lyase (dihydroxyacetone-forming)
Also called: mqnD (gene name); 1,4-dihydroxy-6-naphthoate synthase (incorrect)

Reaction:
* cyclic dehypoxanthine futalosine = 5,8-dihydroxy-2-naphthoate + dihydroxyacetone

Reactions in KEGG:
* Cyclic dehypoxanthine futalosine <=> 1,4-Dihydroxy-6-naphthoate + Glycerone (R08589)

Substrates:
* cyclic dehypoxanthine futalosine

Products:
* 5,8-dihydroxy-2-naphthoate; dihydroxyacetone

Pathways:
* Ubiquinone and other terpenoid-quinone biosynthesis (map00130)
* Metabolic pathways (map01100)
* Biosynthesis of secondary metabolites (map01110)

Comment:
* The enzyme participates in alternative menaquinone biosynthesis pathways known as the futalosine and modified futalosine pathways, which occurs in some bacterial species including several human pathogens such as Helicobacter pylori, Campylobacter jejuni, and Chlamydia.

Orthologs:
* 5,8-dihydroxy-2-naphthoate synthase (mqnD, K11785)

History:
* EC 4.1.99.29 created 2024

References:
* Hiratsuka T et al. An alternative menaquinone biosynthetic pathway operating in microorganisms. Science 321:1670-3 (2008) PMID:18801996
* Arai R et al. Crystal structure of MqnD (TTHA1568), a menaquinone biosynthetic enzyme from Thermus thermophilus HB8. J Struct Biol 168:575-81 (2009) PMID:19602440
* Manion-Sommerhalter HR et al. Menaquinone Biosynthesis: The Mechanism of 5,8-Dihydroxy-2-naphthoate Synthase (MqnD). Biochemistry 60:1947-1951 (2021) PMID:34143602
